# CD63
Organism: Homo sapiens
Identifier: P08962
Protein name: CD63 antigen

Regulation collected from pathway and interaction resources:
TIMP1 (Metalloproteinase inhibitor 1) acts on CD63 [CellTalkDB, Cellinker, EMBRACE, Fantom5, HINT, HPRD, IntAct, Lit-BM-17, Ramilowski2015, SPIKE, STRING, connectomeDB2020, iTALK; PMID 16917503, 28030805, 29523123]
AMBN (Ameloblastin) acts on CD63 [connectomeDB2020; PMID 17708745, 21149578]
HLA-DRA (HLA class II histocompatibility antigen, DR alpha chain) acts on CD63 [Cellinker, HPRD; PMID 21428930, 9759843]
AMELX (Amelogenin, X isoform) acts on CD63 [connectomeDB2020; PMID 17708745]
AMELY (Amelogenin, Y isoform) acts on CD63 [connectomeDB2020; PMID 17708745]
ENAM (Enamelin) acts on CD63 [connectomeDB2020; PMID 17708745]
ITGA3 (Integrin alpha-3) acts on CD63 [Cellinker; PMID 7629079]
ITGA6 (Integrin alpha-6) acts on CD63 [Cellinker, HPRD; PMID 7629079]
Signalling regulators without a cited paper, each acts on CD63: KIT [PhosphoPoint]
AR (Androgen receptor) regulates transcription of CD63 [HTRIdb; PMID 20610535]
MYC (Myc proto-oncogene protein) induces transcription of CD63 [DoRothEA-A, HTRI, HTRIdb, JASPAR, RegNetwork, TRED, DoRothEA confidence A; PMID 12695333]
Binding partners, no direction known: TSC1 [InnateDB, SPIKE; PMID 17355907]

Intercellular roles and location: adhesion, cell adhesion, cell surface, extracellular, intracellular, plasma membrane, plasma membrane transmembrane, receptor, secreted, transmembrane
NetPath pathways: Kit Receptor